Organism: Rickettsia africae (strain ESF-5)

Member: S-adenosylmethionine:tRNA ribosyltransferase-isomerase, gene queA (RAF_ORF0263), UniProt C3PMQ3, EC 2.4.99.17
  7-aminomethyl-7-carbaguanosine(34) in tRNA + S-adenosyl-L-methionine = epoxyqueuosine(34) in tRNA + adenine + L-methionine + 2 H(+) [RHEA:32155]
  Location: Cytoplasm
  Function: Transfers and isomerizes the ribose moiety from AdoMet to the 7-aminomethyl group of 7-deazaguanine (preQ1-tRNA) to give epoxyqueuosine (oQ-tRNA).
  Evidence for the pathway: by sequence model
Member: NADPH-dependent 7-cyano-7-deazaguanine reductase, gene queF (RAF_ORF0098), UniProt C3PMB3, EC 1.7.1.13
  7-aminomethyl-7-carbaguanine + 2 NADP(+) = 7-cyano-7-carbaguanine + 2 NADPH + 3 H(+) [RHEA:13409]
  Location: Cytoplasm
  Evidence for the pathway: by sequence model
Member: Queuine tRNA-ribosyltransferase, gene tgt (RAF_ORF1005), UniProt C3PLJ4, EC 2.4.2.29
  7-aminomethyl-7-carbaguanine + guanosine(34) in tRNA = 7-aminomethyl-7-carbaguanosine(34) in tRNA + guanine [RHEA:24104]
  Cofactors: Zn(2+)
  Evidence for the pathway: by sequence model

Pathway: tRNA-queuosine biosynthesis (trna modification) in Rickettsia africae (strain ESF-5).
